Nrcam (MGI:MGI:104750)
GO-CAM causal activity model. Organism: Mus musculus.

Annotated activities:
- Nrcam acts causally upstream of or within retinal ganglion cell axon guidance [mutant phenotype: PMID 16701205]
- Nrcam acts causally upstream of or within neuronal action potential propagation [mutant phenotype: PMID 14602817]
- Nrcam acts causally upstream of or within regulation of neuron projection development [mutant phenotype: PMID 16701205]
- Nrcam acts causally upstream of or within clustering of voltage-gated sodium channels (occurs in sciatic nerve) [mutant phenotype: PMID 20188654]
- Nrcam acts causally upstream of or within intracellular protein localization (primary input Dlg1) [direct assay: PMID 16882004]
- Nrcam has protein binding; input Dlg1 [physical interaction: PMID 16882004]
- Nrcam has protein binding; input Dlg4 [physical interaction: PMID 16882004]
- Nrcam has protein binding involved in heterotypic cell-cell adhesion; occurs in sciatic nerve [genetic interaction: PMID 20188654]
Other statements:
- Nrcam (located in axon) [direct assay: PMID 14602817]
- Nrcam (located in plasma membrane) [direct assay: PMID 16882004]
- Nrcam (located in synapse (part of photoreceptor layer; part of photoreceptor cell)) [direct assay: PMID 16882004]